MNXR205570: reaction in the MetaNetX namespace

Reaction: H(+) (MNXM1) + gamma-tocotrienol (MNXM54335) + O2 (MNXM735438) + NADPH (MNXM738702) = 13'-Hydroxy-gamma-tocotrienol (MNXM33320) + NADP(+) (MNXM5) + H2O (WATER)
Mass and charge balanced.
Compounds:
- H(+) (MNXM1; mnx:PROTON), H, charge 1, SMILES [H+]
- gamma-tocotrienol (MNXM54335; chebi:33277), C28H42O2, charge 0, SMILES CC(C)=CCC/C(C)=C/CC/C(C)=C/CC[C@]1(C)CCC2=CC(O)=C(C)C(C)=C2O1
- O2 (MNXM735438; chebi:15379), O2, charge 0, SMILES O=O
- NADPH (MNXM738702; chebi:57783), C21H26N7O17P3, charge -4, SMILES NC(=O)C1=CN([C@@H]2O[C@H](COP(=O)([O-])OP(=O)([O-])OC[C@H]3O[C@@H](N4C=NC5=C4N=CN=C5N)[C@H](OP(=O)([O-])[O-])[C@@H]3O)[C@@H](O)[C@H]2O)C=CC1
- 13'-Hydroxy-gamma-tocotrienol (MNXM33320; chebi:231108), C28H42O3, charge 0, SMILES CC1=C(C)C2=C(C=C1O)CC[C@](C)(CC/C=C(\C)CC/C=C(\C)CC/C=C(\C)CO)O2
- NADP(+) (MNXM5; chebi:58349), C21H25N7O17P3, charge -3, SMILES NC(=O)C1=CC=C[N+]([C@@H]2O[C@H](COP(=O)([O-])OP(=O)([O-])OC[C@H]3O[C@@H](N4C=NC5=C4N=CN=C5N)[C@H](OP(=O)([O-])[O-])[C@@H]3O)[C@@H](O)[C@H]2O)=C1
- H2O (WATER; mnx:WATER), H2O, charge 0, SMILES [H]O[H]

The same reaction in each source database:
- VMH HMR_6441: O2 + h + Nicotinamide adenine dinucleotide phosphate - reduced + Gama-Tocotrienol => Water + Nicotinamide adenine dinucleotide phosphate + 13-hydroxy-gama-tocotrienol
- VMH HMR_6442: O2 + h + Nicotinamide adenine dinucleotide phosphate - reduced + Gama-Tocotrienol => Water + Nicotinamide adenine dinucleotide phosphate + 13-hydroxy-gama-tocotrienol
